A lipid-related gene of Caenorhabditis elegans (LIPID MAPS Proteome Database).

EC Number: 1.2.4.2
Catalytic Activity: 2-oxoglutarate + [dihydrolipoyllysine-residue succinyltransferase] lipoyllysine = [dihydrolipoyllysine-residue succinyltransferase] S-succinyldihydrolipoyllysine + CO(2). {ECO:0000250 UniProtKB:Q02218}.
Cofactor: Name=thiamine diphosphate; Xref=ChEBI:CHEBI:58937; Evidence={ECO:0000250 UniProtKB:Q02218};
Function: The 2-oxoglutarate dehydrogenase complex catalyzes the overall conversion of 2-oxoglutarate to succinyl-CoA and CO(2). It contains multiple copies of three enzymatic components: 2- oxoglutarate dehydrogenase (E1), dihydrolipoamide succinyltransferase (E2) and lipoamide dehydrogenase (E3) (By similarity). {ECO:0000250 UniProtKB:Q02218}.
Similarity: Belongs to the alpha-ketoglutarate dehydrogenase family. {ECO:0000305}.
Subcellular Location: Mitochondrion matrix {ECO:0000250}.
KEGG pathways: Carbon metabolism; Citrate cycle (TCA cycle)
GO function: oxoglutarate dehydrogenase (succinyl-transferring) activity (ISS); thiamine pyrophosphate binding (IEA)
GO process: generation of precursor metabolites and energy (ISS); glycolytic process (IEA); tricarboxylic acid cycle (IEA)
GO component: mitochondrial membrane (ISS); mitochondrion (IDA)
Domains: 2-oxoglutarate dehydrogenase E1 component; Dehydrogenase, E1 component; Thiamin diphosphate-binding fold; Transketolase-like, pyrimidine-binding domain

Name of this entry: ogdh-1, Protein OGDH-1 (Caenorhabditis elegans).